Triacylglycerol metabolism
Source: PANTHER, through Pathway Commons. Organism: Homo sapiens.
These relations were computed from reaction records, so a cited paper may support only one of the underlying steps.

Relations between its molecules:
- triglyceride is consumed under control of LIPC [PMID 1301939, 8485124, 15284087]; LIPE [PMID 7240206, 12810703].
- monoacylglycerol is used to produce glycerol [PMID 2066663, 2318975, 7350913, 11514232, 15265857]; fatty acid.
- triglyceride is used to produce diglyceride [PMID 1301939, 1379598, 1783385, 1969408, 2066663, 2318975 and 13 more]; fatty acid [PMID 1301939, 8485124, 15284087].
- diglyceride is used to produce coenzyme A, fatty acid; monoacylglycerol [PMID 1379598, 11040182]; triglyceride [PMID 11481335].
- fatty acid is used to produce fatty acyl-CoA.
- fatty acyl-CoA is used to produce coenzyme A, phosphatidate(2-), triglyceride.
- phosphatidate(2-) is used to produce diglyceride [PMID 10224668, 17590538].
- LIPC controls production of diglyceride, fatty acid [PMID 1301939, 8485124, 15284087].
- LIPE controls production of diglyceride; fatty acid [PMID 8812477].
- diglyceride reacts with fatty acyl-CoA.

Genes (2): LIPC, LIPE
Small molecules (8): coenzyme A; diglyceride; fatty acid; fatty acyl-CoA; glycerol; monoacylglycerol; phosphatidate(2-); triglyceride